iCHOv1_DG44: Chondroitin sulfate degradation
Organism: Cricetulus griseus
24 reactions and 6 genes.
The model file names no subsystems; reactions are grouped by the subsystem or pathway that their identifiers have in BiGG, VMH, KEGG or MetaCyc, so a group may be only a fragment of its pathway.

- Chondroitin sulfate B / dermatan sulfate (IdoA2S-GalNAc4S), degradation product 3 + H2O => Chondroitin sulfate A (GalNAc4S-GlcA), degradation product 3 + L-Iduronate in the lysosome. Alpha-L-iduronidase, lysosomal, encoded by Idua.
- Chondroitin sulfate A (GalNAc4S-GlcA), degradation product 1 + H2O => N-Acetyl-D-galactosamine + Chondroitin sulfate A (GalNAc4S-GlcA), degradation product 2 in the lysosome. Beta-N-acetylhexosaminidase, lysosomal, encoded by (Hexa and (LOC100756663 or LOC100756951 or LOC100766960)) or Hexa or LOC100756663 or LOC100756951 or LOC100766960.
- Chondroitin sulfate A (GalNAc4S-GlcA), degradation product 2 + H2O => Chondroitin sulfate A (GalNAc4S-GlcA), degradation product 3 + D-Glucuronate in the lysosome. Beta-glucuronidase, lysosomal, encoded by Gusb.
- Chondroitin sulfate A (GalNAc4S-GlcA), degradation product 4 + H2O => N-Acetyl-D-galactosamine + Chondroitin sulfate A (GalNAc4S-GlcA), degradation product 5 in the lysosome. Beta-N-acetylhexosaminidase, lysosomal, encoded by (Hexa and (LOC100756663 or LOC100756951 or LOC100766960)) or Hexa or LOC100756663 or LOC100756951 or LOC100766960.
- Chondroitin sulfate A (GalNAc4S-GlcA), degradation product 5 + 4 H2O => 2 D-Galactose + D-Glucuronate + H+ + Sulfate + D-Xylose in the lysosome. Degradation of proteoglycan linkage region, lysosomal, no gene assigned.
- Chondroitin sulfate B / dermatan sulfate (IdoA2S-GalNAc4S), degradation product 1 + H2O => N-Acetyl-D-galactosamine + Chondroitin sulfate B / dermatan sulfate (IdoA2S-GalNAc4S), degradation product 2 in the lysosome. Beta-N-acetylhexosaminidase, lysosomal, encoded by (Hexa and (LOC100756663 or LOC100756951 or LOC100766960)) or Hexa or LOC100756663 or LOC100756951 or LOC100766960.
- Chondroitin sulfate C (GalNAc6S-GlcA), degradation product 1 + H2O => N-Acetyl-D-galactosamine + Chondroitin sulfate C (GalNAc6S-GlcA), degradation product 2 in the lysosome. Beta-N-acetylhexosaminidase, lysosomal, encoded by (Hexa and (LOC100756663 or LOC100756951 or LOC100766960)) or Hexa or LOC100756663 or LOC100756951 or LOC100766960.
- Chondroitin sulfate C (GalNAc6S-GlcA), degradation product 2 + H2O => Chondroitin sulfate C (GalNAc6S-GlcA), degradation product 3 + D-Glucuronate in the lysosome. Beta-glucuronidase, lysosomal, encoded by Gusb.
- Chondroitin sulfate C (GalNAc6S-GlcA), degradation product 4 + H2O => N-Acetyl-D-galactosamine + Chondroitin sulfate C (GalNAc6S-GlcA), degradation product 5 in the lysosome. Beta-N-acetylhexosaminidase, lysosomal, encoded by (Hexa and (LOC100756663 or LOC100756951 or LOC100766960)) or Hexa or LOC100756663 or LOC100756951 or LOC100766960.
- Chondroitin sulfate C (GalNAc6S-GlcA), degradation product 5 + 4 H2O => 2 D-Galactose + D-Glucuronate + H+ + Sulfate + D-Xylose in the lysosome. Degradation of proteoglycan linkage region, lysosomal, no gene assigned.
- Chondroitin sulfate D (GlcNAc6S-GlcA2S), degradation product 1 + H2O => N-Acetyl-D-galactosamine + Chondroitin sulfate D (GlcNAc6S-GlcA2S), degradation product 2 in the lysosome. Beta-N-acetylhexosaminidase, lysosomal, encoded by (Hexa and (LOC100756663 or LOC100756951 or LOC100766960)) or Hexa or LOC100756663 or LOC100756951 or LOC100766960.
- Chondroitin sulfate D (GlcNAc6S-GlcA2S), degradation product 2 + H2O => Chondroitin sulfate D (GlcNAc6S-GlcA2S), degradation product 3 + H+ + Sulfate in the lysosome. Glucuronate-2-sulfatase, lysosomal, no gene assigned.
- Chondroitin sulfate D (GlcNAc6S-GlcA2S), degradation product 3 + H2O => Chondroitin sulfate D (GlcNAc6S-GlcA2S), degradation product 4 + D-Glucuronate in the lysosome. Beta-glucuronidase, lysosomal, encoded by Gusb.
- Chondroitin sulfate D (GlcNAc6S-GlcA2S), degradation product 5 + H2O => N-Acetyl-D-galactosamine + Chondroitin sulfate D (GlcNAc6S-GlcA2S), degradation product 6 in the lysosome. Beta-N-acetylhexosaminidase, lysosomal, encoded by (Hexa and (LOC100756663 or LOC100756951 or LOC100766960)) or Hexa or LOC100756663 or LOC100756951 or LOC100766960.
- Chondroitin sulfate D (GlcNAc6S-GlcA2S), degradation product 6 + H2O => Chondroitin sulfate C (GalNAc6S-GlcA), degradation product 5 + H+ + Sulfate in the lysosome. Glucuronate-2-sulfatase, lysosomal, no gene assigned.
- Chondroitin sulfate E (GalNAc4,6diS-GlcA), degradation product 2 + H2O => N-Acetyl-D-galactosamine + Chondroitin sulfate E (GalNAc4,6diS-GlcA), degradation product 3 in the lysosome. Beta-N-acetylhexosaminidase, lysosomal, encoded by (Hexa and (LOC100756663 or LOC100756951 or LOC100766960)) or Hexa or LOC100756663 or LOC100756951 or LOC100766960.
- Chondroitin sulfate E (GalNAc4,6diS-GlcA), degradation product 3 + H2O => Chondroitin sulfate E (GalNAc4,6diS-GlcA), degradation product 4 + D-Glucuronate in the lysosome. Beta-glucuronidase, lysosomal, encoded by Gusb.
- Chondroitin sulfate E (GalNAc4,6diS-GlcA), degradation product 6 + H2O => N-Acetyl-D-galactosamine + Chondroitin sulfate E (GalNAc4,6diS-GlcA), degradation product 7 in the lysosome. Beta-N-acetylhexosaminidase, lysosomal, encoded by (Hexa and (LOC100756663 or LOC100756951 or LOC100766960)) or Hexa or LOC100756663 or LOC100756951 or LOC100766960.
- Chondroitin sulfate E (GalNAc4,6diS-GlcA), degradation product 7 + 5 H2O => 2 D-Galactose + D-Glucuronate + 2 H+ + 2 Sulfate + D-Xylose in the lysosome. Degradation of proteoglycan linkage region, lysosomal, no gene assigned.
- Chondroitin sulfate A (GalNAc4S-GlcA) proteoglycan + H2O => Protein-linked serine residue (glycosaminoglycan attachment site) + Chondroitin sulfate A (GalNAc4S-GlcA), free chain in the lysosome. Chondroitin sulfate A proteoglycan protease, lysosome (endosome), no gene assigned.
- Chondroitin sulfate B / dermatan sulfate (IdoA2S-GalNAc4S) proteoglycan + H2O => Protein-linked serine residue (glycosaminoglycan attachment site) + Chondroitin sulfate B / dermatan sulfate (IdoA2S-GalNAc4S), free chain in the lysosome. Chondroitin sulfate B proteoglycan protease, lysosome (endosome), no gene assigned.
- Chondroitin sulfate C (GalNAc6S-GlcA) proteoglycan + H2O => Protein-linked serine residue (glycosaminoglycan attachment site) + Chondroitin sulfate C (GalNAc6S-GlcA), free chain in the lysosome. Chondroitin sulfate C proteoglycan protease, lysosome (endosome), no gene assigned.
- Chondroitin sulfate D (GlcNAc6S-GlcA2S) proteoglycan + H2O => Protein-linked serine residue (glycosaminoglycan attachment site) + Chondroitin sulfate D (GlcNAc6S-GlcA2S), free chain in the lysosome. Chondroitin sulfate D proteoglycan protease, lysosome (endosome), no gene assigned.
- Chondroitin sulfate E (GalNAc4,6diS-GlcA) proteoglycan + H2O => Protein-linked serine residue (glycosaminoglycan attachment site) + Chondroitin sulfate E (GalNAc4,6diS-GlcA), free chain in the lysosome. Chondroitin sulfate E proteoglycan protease, lysosome (endosome), no gene assigned.